5-phospho-alpha-D-ribose 1-diphosphate biosynthesis in Salmonella typhi

Class: Metabolic intermediate biosynthesis

Sub-pathway: 5-phospho-alpha-D-ribose 1-diphosphate from D-ribose 5-phosphate (route I)
Step 1 of 1: Ribose-phosphate pyrophosphokinase, gene prs (STY1906), UniProt P0A1V7, EC 2.7.6.1
  D-ribose 5-phosphate + ATP = 5-phospho-alpha-D-ribose 1-diphosphate + AMP + H(+) [RHEA:15609]
  Cofactors: Mg(2+)
  Location: Cytoplasm
  Function: Involved in the biosynthesis of the central metabolite phospho-alpha-D-ribosyl-1-pyrophosphate (PRPP) via the transfer of pyrophosphoryl group from ATP to 1-hydroxyl of ribose-5-phosphate (Rib-5-P).
  Evidence for the pathway: by sequence model
